Organism: Mus musculus (Mouse)

Sub-pathway: L-cysteine from L-homocysteine and L-serine
Step 1 of 2: Cystathionine beta-synthase, gene Cbs, UniProt Q91WT9, EC 4.2.1.22
  L-homocysteine + L-serine = L,L-cystathionine + H2O [RHEA:10112]
  Cofactors: pyridoxal 5'-phosphate
  Regulation: Allosterically activated by S-adenosyl-methionine/AdoMet. Activated by S-adenosylhomocysteine/AdoHcy. Binds non-covalently to a heme group that may control the redox sensitivity of the enzyme.
  Location: Cytoplasm. Nucleus
  Evidence for the pathway: by similarity
Step 2 of 2: Cystathionine gamma-lyase, gene Cth, UniProt Q8VCN5, EC 4.4.1.1, 4.4.1.2
  L,L-cystathionine + H2O => 2-oxobutanoate + L-cysteine + NH4(+) [RHEA:14005]
  L-cysteine + H2O => hydrogen sulfide + pyruvate + NH4(+) + H(+) [RHEA:24931] PMID:19903941
  L-homocysteine + H2O => 2-oxobutanoate + hydrogen sulfide + NH4(+) + H(+) [RHEA:14501]
  L-homoserine => 2-oxobutanoate + NH4(+) [RHEA:24923]
  L-selenocystathionine + H2O => L-selenocysteine + 2-oxobutanoate + NH4(+) [RHEA:31151]
  Cofactors: pyridoxal 5'-phosphate
  Regulation: Activated by calmodulin in the presence of calcium ions.
  Location: Cytoplasm
  Function: Catalyzes the last step in the trans-sulfuration pathway from L-methionine to L-cysteine in a pyridoxal-5'-phosphate (PLP)-dependent manner, which consists on cleaving the L,L-cystathionine molecule into L-cysteine, ammonia and 2-oxobutanoate. Part of the L-cysteine derived from the trans-sulfuration pathway is utilized for biosynthesis of the ubiquitous antioxidant glutathione. Besides its role in the conversion of L-cystathionine into L-cysteine, it utilizes L-cysteine and L-homocysteine as substrates (at much lower rates than L,L-cystathionine) to produce hydrogen sulfide (H2S). In vitro, it converts two L-cysteine molecules into lanthionine and H2S, and two L-homocysteine molecules to homolanthionine and H2S, which can be particularly relevant under conditions of severe hyperhomocysteinemia. Lanthionine and homolanthionine are structural homologs of L,L-cystathionine that differ by the absence or presence of an extra methylene group, respectively (By similarity). Acts as a cysteine-protein sulfhydrase by mediating sulfhydration of target proteins: sulfhydration consists of converting -SH groups into -SSH on specific cysteine residues of target proteins such as GAPDH, PTPN1 and NF-kappa-B subunit RELA, thereby regulating their function (PubMed:19903941, PubMed:22244329). By generating the gasotransmitter H2S, it participates in a number of physiological processes such as vasodilation, bone protection, and inflammation (By similarity) (PubMed:18948540). Plays an essential role in myogenesis by contributing to the biogenesis of H2S in skeletal muscle tissue (PubMed:33826201). Can also accept homoserine as substrate (By similarity). Catalyzes the elimination of selenocystathionine (which can be derived from the diet) to yield selenocysteine, ammonia and 2-oxobutanoate (By similarity).
  Evidence for the pathway: by similarity

Pathway: L-cysteine biosynthesis (amino-acid biosynthesis) in Mus musculus (Mouse).
